Reaction: N-Acylsphingosine + beta-D-glucose = Galactosylceramide + H2O
Not balanced or not checked.
Compounds:
- N-Acylsphingosine (MNXM1105910; sabiorkM:5018), C19H36NO3*, charge 0, SMILES [*]C(=O)N[C@@H](CO)[C@H](O)/C=C/CCCCCCCCCCCCC
- beta-D-glucose (MNXM1364060; chebi:15903), C6H12O6, charge 0, SMILES OC[C@H]1O[C@@H](O)[C@H](O)[C@@H](O)[C@@H]1O
- Galactosylceramide (MNXM728858; sabiorkM:3935), C25H46NO8*, charge 0, SMILES [*]C(=O)NC(COC1OC(CO)C(O)C(O)C1O)C(O)C=CCCCCCCCCCCCCC
- H2O (WATER; mnx:WATER), H2O, charge 0, SMILES [H]O[H]

The same reaction in each source database:
- SABIO-RK: H2O + Glucosylceramide = beta-D-Glucose + N-Acylsphingosine

Names: beta-glucosidase
EC numbers: 3.2.1.21 (beta-glucosidase)
Source identifiers: SABIO-RK 12280
MetaNetX MNXR131191
